MIBiG BGC0002477: thioangucycline A, thioangucycline B

Organism: Streptomyces sp. CB00072 (NCBI taxon 1703928)
Biosynthetic class: PKS
Locus: LIPB01000001.1, positions 1870363-1894318. Evidence linking the locus to the compound: Heterologous expression; Knock-out studies
Annotation: completeness unknown, quality questionable.

Compounds
- thioangucycline A: SMILES COC1=CC=CC2=C1[C@@H](O)C1=C(SC3=C4C(=C5C(=O)C[C@](C)(O)CC5=C3)[C@@H](O)C3=C(C(OC)=CC=C3)[C@H]4O)C=C3C[C@@](C)(O)CC(=O)C3=C1[C@H]2O; database ids npatlas:NPA033238
- thioangucycline B: SMILES COC1=CC=CC2=C1[C@@H](O)C1=C(SC3=C4C(=C5C(=O)C[C@](C)(O)CC5=C3)[C@@H](O)C3=C(C(OC)=CC=C3)[C@H]4O)C=C3C[C@@](C)(O)CC(=O)C3=C1C2=O; database ids npatlas:NPA033239

Genes, in cluster order
- AMK17_08255 (OKI59850.1): transcriptional regulator. predicted role: regulatory
- AMK17_08260 (OKI59851.1): thioesterase. predicted role: biosynthetic, additional; domains Abhydrolase_6
- AMK17_08265 (OKI60412.1): oxidoreductase
- AMK17_08275 (OKI59852.1): hypothetical protein
- AMK17_08280 (OKI59853.1): hypothetical protein
- AMK17_08285 (OKI59854.1): arabinose transporter permease. predicted role: transport
- AMK17_08290 (OKI59855.1): hypothetical protein
- AMK17_08295 (OKI60413.1): methylmalonyl-CoA carboxyltransferase. predicted role: biosynthetic, additional
- AMK17_08300 (OKI59856.1): dehydrogenase. predicted role: biosynthetic, additional; domain order PKS_KR
- AMK17_08305 (OKI59857.1): monooxygenase. predicted role: biosynthetic, additional
- AMK17_08310 (OKI59858.1): cyclase. predicted role: biosynthetic, additional; domain order Polyketide_cyc2 - Polyketide_cyc2
- AMK17_08315 (OKI59859.1): ketoacyl reductase. predicted role: biosynthetic, additional; domain order PKS_KR
- AMK17_08320 (OKI59860.1): actinorhodin polyketide synthase. predicted role: biosynthetic, additional; domain order ACP
- AMK17_08325 (OKI59861.1): beta-ketoacyl synthase. predicted role: biosynthetic; domain order PKS_KS(Iterative-KS)
- AMK17_08330 (OKI59862.1): beta-ACP synthase. predicted role: biosynthetic; domain order PKS_KS(Iterative-KS)
- AMK17_08335 (OKI59863.1): polyketide synthase. predicted role: biosynthetic, additional
- AMK17_08340 (OKI59864.1): monooxygenase. predicted role: biosynthetic, additional
- AMK17_08345 (OKI59865.1): methyltransferase. predicted role: biosynthetic, additional
- AMK17_08350 (OKI59866.1): EmrB/QacA family drug resistance transporter. predicted role: transport
- AMK17_08355 (OKI59867.1): TetR family transcriptional regulator. predicted role: regulatory
- AMK17_08360 (OKI59868.1): short-chain dehydrogenase. predicted role: biosynthetic, additional; domain order PKS_KR

References: PMID 33465268